Curated chemical-gene interactions, Comparative Toxicogenomics Database
Organism: Mus musculus

Interactions in context:
- the compound inhibits the reaction [sodium arsenate results in increased expression of PRDX1 protein] (PMID 11796722)
- the compound inhibits the reaction [Paraquat results in increased phosphorylation of PRKD1 protein] (PMID 21765237)

Effects on cell and tissue processes:
- the compound inhibits the reaction [[Chalcone analog results in increased positive regulation of oxidoreductase activity] which results in increased NAD(P)H dehydrogenase (quinone) activity], in Hepatocytes, Cell Line, Tumor (PMID 31299238)
- the compound inhibits the reaction [EDN1 protein results in increased neuron projection development], in Ganglia, Spinal, Neurons, Cells, Cultured (PMID 28700113)
- the compound inhibits the reaction [EDN3 protein results in increased neuron projection development], in Ganglia, Spinal, Neurons, Cells, Cultured (PMID 28700113)
- the compound inhibits the reaction [Chalcone analog results in increased positive regulation of oxidoreductase activity], in Hepatocytes, Cell Line, Tumor (PMID 31299238)
- the compound promotes the reaction [alpha-methyldopamine results in increased P-type sodium:potassium-exchanging transporter activity], in Brain, Synaptosomes (PMID 36104498)
- the compound inhibits the reaction [triphenyl phosphate results in increased triglyceride biosynthetic process], in Serum (PMID 24597639)

Compound: 2-(1-(3-dimethylaminopropyl)-5-methoxyindol-3-yl)-3-(1H-indol-3-yl)maleimide (MeSH C465664)
